Enzyme: phenylalanine decarboxylase
EC 4.1.1.53
Class: Lyases > Carbon-carbon lyases > Carboxy-lyases
Systematic name: L-phenylalanine carboxy-lyase (phenylethylamine-forming)
Also called: L-phenylalanine decarboxylase; aromatic L-amino acid decarboxylase (ambiguous); L-phenylalanine carboxy-lyase

[Reaction]
L-phenylalanine = phenylethylamine + CO2

[Reactions in KEGG]
L-Phenylalanine <=> Phenethylamine + CO2 (R00699)

[Substrates]
L-phenylalanine

[Products]
phenylethylamine; CO2

[Pathways]
Phenylalanine metabolism (map00360)
Metabolic pathways (map01100)

[Comment]
A pyridoxal-phosphate protein. Also acts on tyrosine and other aromatic amino acids.

[Orthologs]
phenylalanine decarboxylase (AADC, K22427)

[History]
EC 4.1.1.53 created 1972

[References]
LOVENBERG W et al. Aromatic L-amino acid decarboxylase. J Biol Chem 237:89-93 (1962) PMID:14466899
Schulz AR and Oliner L. The possible role of thyroid aromatic amino acid decarboxylase in thyroxine biosynthesis. Life Sci 6:873-80 (1967) PMID:6034195
